BRCA1: A Missing Link in the Fanconi Anemia/BRCA Pathway
BRCA1: A Missing Link in the Fanconi Anemia/BRCA Pathway. Alan D. D’Andrea. Cancer Discov. ;3(4):376-378. PMC3693462, F1

The fifteen known FA proteins (A, B, C, D1, D2, E, F, G, I, J, L, M, N, O, P) cooperate in a common DNA repair pathway (in green). The pathway is activated when a replication fork stalls at a cisplatin interstrand crosslink (ICL). The FA core complex binds to the stalled fork, leading to monoubiquitination and recruitment of the I and D2 proteins. The downstream FA proteins (D2, N, J, and O) are recruited to DNA repair complexes. Additional proteins (in red), while not bonafide FA proteins, are also required for function of the FA pathway and for repair of DNA crosslinks. The BRCA1 protein is an FA-like protein and binds in a complex with at least three bonafide FA proteins. Biallelic mutations in BRCA1 (see text) result in an inherited ovarian cancer (FA-like) syndrome.

Text mining of the figure suggests these Homo sapiens genes: FAAP20, USP1, FAAP100, BRCA2, PALB2, BRCA1, RAD51C
Text mining of the figure suggests these Mus musculus genes: Faap20, Usp1, Faap100, Brca2, Palb2, Brca1, Rad51c
